Reaction: 1,2-Diacyl-sn-glycerol(20:5(5Z,8Z,11Z,14Z,17Z)/16:0) (MNXM1091563) + phosphate (MNXM9) = 1-5,8,11,14,17-eicosapentaenoyl-2-hexadecanoyl-sn-glycerol-3-phosphate (MNXM1093573) + H2O (WATER)
Not balanced or not checked.
Compounds:
- 1,2-Diacyl-sn-glycerol(20:5(5Z,8Z,11Z,14Z,17Z)/16:0) (MNXM1091563; biggM:12dgr205n3160)
- phosphate (MNXM9; chebi:43474), HO4P, charge -2, SMILES [H]OP(=O)([O-])[O-]
- 1-5,8,11,14,17-eicosapentaenoyl-2-hexadecanoyl-sn-glycerol-3-phosphate (MNXM1093573; biggM:pa205n3160)
- H2O (WATER; mnx:WATER), H2O, charge 0, SMILES [H]O[H]

The same reaction in each source database:
- BiGG: Phosphate + 1,2-Diacyl-sn-glycerol(20:5(5Z,8Z,11Z,14Z,17Z)/16:0) = H2O H2O + 1-5,8,11,14,17-eicosapentaenoyl-2-hexadecanoyl-sn-glycerol-3-phosphate

Names: Phosphatidate phosphatase (20:5(5Z,8Z,11Z,14Z,17Z)/16:0); Phosphatidate phosphatase(20:5(5Z,8Z,11Z,14Z,17Z)/16:0) chloroplast

Source identifiers: BiGG PAPA_EPA_PALM_c, BiGG PAPA_EPA_PALM_h
MetaNetX MNXR160247
